Organism: Thermotogales
Source: RegPrecise 3
Regulator type: Transcription factor
Regulation mode: repressor
Genomes: Thermotoga sp. RQ2 (6 genes); Thermotoga maritima MSB8 (5 genes); Thermotoga neapolitana DSM 4359 (6 genes); Thermotoga petrophila RKU-1 (6 genes); Thermotoga naphthophila RKU-10 (3 genes)
Most common sites: GAAAAAAATATTTTTACC, GAAAAAAATATTTTTAAC, GAAAAAAATATTTTTACA

Regulated gene orthologs, most conserved first:
- uctP (Unknown carbohydrate transporter from TRAP family, substrate-binding component UctP): 5 of 5 genomes (TRQ2_0611, TM0322, CTN_0346, Tpet_0597, Tnap_0961)
- uctR (Unknown carbohydrate utilization transcriptional regulator UctR, RpiR): 5 of 5 genomes (TRQ2_0607, TM0326, CTN_0342, Tpet_0593, Tnap_0962)
- TM0327 (phosphoglycerate dehydrogenase TM0327, putative): 5 of 5 genomes (TRQ2_0606, TM0327, CTN_0341, Tpet_0592, Tnap_0963)
- uctQ (Unknown carbohydrate transporter from TRAP family, large transmembrane component UctQ): 4 of 5 genomes (TRQ2_0609, TM0324, CTN_0344, Tpet_0595)
- TM0325 (Predicted sugar dehydrogenase TM0325): 4 of 5 genomes (TRQ2_0608, TM0325, CTN_0343, Tpet_0594)
- uctM (Unknown carbohydrate transporter from TRAP family, small transmembrane component UctM): 3 of 5 genomes (TRQ2_0610, CTN_0345, Tpet_0596)

Regulog: UctR - Thermotogales
Biological process: Sugar utilization
Regulator family: RpiR
